3-nitropropanoate + A + H2O = 3-oxopropanoate + nitrite + AH2 + H(+)
Rhea reaction RHEA:81399

Left side:
- 3-nitropropanoate: CHEBI:59899; formula C3H4NO4, charge -1; SMILES O=C([O-])CC[N+](=O)[O-]
- A [hydrogen acceptor]: CHEBI:13193; formula R, charge 0; SMILES *
- H2O [water]: CHEBI:15377; formula H2O, charge 0; SMILES O
Right side:
- 3-oxopropanoate: CHEBI:33190; formula C3H3O3, charge -1; SMILES O=CCC(=O)[O-]
- nitrite: CHEBI:16301; formula NO2, charge -1; SMILES O=N[O-]
- AH2 [hydrogen donor]: CHEBI:17499; formula H2R, charge 0; SMILES [H]*[H]
- H(+) [hydron]: CHEBI:15378; formula H, charge 1; SMILES [H+]
Reaction SMILES (left to right): O=C([O-])CC[N+](=O)[O-].*.[H]O[H]>>[H]C(=O)CC(=O)[O-].O=N[O-].[H]*[H].[H+]
Status: approved, chemically balanced.

Literature: PMID:38588324
